A KEGG ortholog group

[Pathways]
- Peroxisome - yeast (map04149)

[Diseases]
- Retinitis pigmentosa (H00527)

[Functional classification]
- KEGG Orthology (KO) > Brite Hierarchies > Protein families: signaling and cellular processes > Exosome
- Exosome > Exosomal proteins > Exosomal proteins of hepatic cells

Name of this ortholog: receptor expression-enhancing protein 5/6
KEGG ortholog K17279
Symbol: REEP5_6, YOP1

[Genes in model organisms]
- Homo sapiens (human): REEP5, REEP6
- Mus musculus (house mouse): Reep5, Reep6
- Drosophila melanogaster (fruit fly): CG4960, ReepB
- Caenorhabditis elegans (nematode): C06E1.1, F56B3.6, T03F6.6, yop-1
- Saccharomyces cerevisiae (budding yeast): YOP1
- Arabidopsis thaliana (thale cress): HVA22C, HVA22A, HVA22F, HVA22D, HVA22K, HVA22E, HVA22B
- Rattus norvegicus (rat): Reep6, Reep5
- Danio rerio (zebrafish): reep5, reep6, zgc:101744
- Schizosaccharomyces pombe (fission yeast): yop1
- Oryza sativa japonica (Japanese rice): 107276471, 4343642, 4345793, 4347222, 4350556, 4350866

[Cross-references]
- TC: 8.A.108.1

[References]
- Yang Z et al. Association of APC and REEP5 gene polymorphisms with major depression disorder and treatment response to antidepressants in a Han Chinese population. Gen Hosp Psychiatry 34:571-7 (2012) doi:10.1016/j.genhosppsych.2012.05.015
- Brands A and Ho TH. Function of a plant stress-induced gene, HVA22. Synthetic enhancement screen with its yeast homolog reveals its role in vesicular traffic. Plant Physiol 130:1121-31 (2002) doi:10.1104/pp.007716
